Pathway: polypeptide chain elongation
Organism: Ruthia magnifica subsp. Calyptogena magnifica

Class: Protein biosynthesis

Member: Elongation factor P, gene efp (Rmag_0147), UniProt A1AVI4
  Location: Cytoplasm
  Function: Involved in peptide bond synthesis. Alleviates ribosome stalling that occurs when 3 or more consecutive Pro residues or the sequence PPG is present in a protein, possibly by augmenting the peptidyl transferase activity of the ribosome. Modification of Lys-34 is required for alleviation.
  Evidence for the pathway: by sequence model
